Thiamine diphosphate biosynthesis in Saccharolobus islandicus (strain L.S.2.15 / Lassen #1) (Sulfolobus islandicus)

Class: Cofactor biosynthesis

Member: Thiamine thiazole synthase, gene thi4 (LS215_1798), UniProt C3MQY1, EC 2.4.2.59
  hydrogen sulfide + glycine + NAD(+) = ADP-5-ethyl-4-methylthiazole-2-carboxylate + nicotinamide + 3 H2O + H(+) [RHEA:55704]
  Cofactors: Fe(2+)
  Evidence for the pathway: by sequence model
Member: Phosphomethylpyrimidine synthase, gene thiC (LS215_0666), UniProt C3MMC3, EC 4.1.99.17
  5-amino-1-(5-phospho-beta-D-ribosyl)imidazole + S-adenosyl-L-methionine = 4-amino-2-methyl-5-(phosphooxymethyl)pyrimidine + CO + 5'-deoxyadenosine + formate + L-methionine + 3 H(+) [RHEA:24840]
  Cofactors: [4Fe-4S] cluster
  Evidence for the pathway: by sequence model
Member: Probable tRNA sulfurtransferase, gene thiI (LS215_1909), UniProt C3MR91, EC 2.8.1.4
  [ThiI sulfur-carrier protein]-S-sulfanyl-L-cysteine + a uridine in tRNA + 2 reduced [2Fe-2S]-[ferredoxin] + ATP + H(+) = [ThiI sulfur-carrier protein]-L-cysteine + a 4-thiouridine in tRNA + 2 oxidized [2Fe-2S]-[ferredoxin] + AMP + diphosphate [RHEA:24176]
  [ThiS sulfur-carrier protein]-C-terminal Gly-Gly-AMP + S-sulfanyl-L-cysteinyl-[cysteine desulfurase] + AH2 = [ThiS sulfur-carrier protein]-C-terminal-Gly-aminoethanethioate + L-cysteinyl-[cysteine desulfurase] + A + AMP + 2 H(+) [RHEA:43340]
  Location: Cytoplasm
  Evidence for the pathway: by sequence model
